Reaction: H2O + MCA-AVLQSGFR-Lys(Dnp)-Lys-NH2 <-> SGFR-Lys(Dnp)-Lys-NH2 + MCA-AVLQ (SABIO-RK)

Human coronavirus NL63: Cysteine endopeptidases (EC 3.4.22), 1a (P0C6U6), rep (P0C6X5). Source: Structure of Main Protease from Human Coronavirus NL63: Insights for Wide Spectrum Anti-Coronavirus Drug Design (PMID 26948040).
  MCA-AVLQSGFR-Lys(Dnp)-Lys-NH2 + H2O => SGFR-Lys(Dnp)-Lys-NH2 + MCA-AVLQ; inhibited by Benzyl (E,4S)-4-[[(2S)-4-methyl-2-[[(2S)-3-methyl-2-[[(2S)-2-[(5-methyl-1,2-oxazole-3-carbonyl)amino]propanoyl]amino]butanoyl]amino]pentanoyl]amino]-5-[(3S)-2-oxopyrrolidin-3-yl]pent-2-enoate; rate law Irreversible Inhibition; recombinant; pH 7.3, 30 °C; Ki(Benzyl (E,4S)-4-[[(2S)-4-methyl-2-[[(2S)-3-methyl-2-[[(2S)-2-[(5-methyl-1,2-oxazole-3-carbonyl)amino]propanoyl]amino]butanoyl]amino]pentanoyl]amino]-5-[(3S)-2-oxopyrrolidin-3-yl]pent-2-enoate) 1.13e-05 ± 1e-06 M, kinact 0.0424 ± 0.005 s^-1
Human coronavirus NL63: Cysteine endopeptidases (EC 3.4.22), rep (P0C6X5), 1a (P0C6U6). Source: Structure of Main Protease from Human Coronavirus NL63: Insights for Wide Spectrum Anti-Coronavirus Drug Design (PMID 26948040).
  MCA-AVLQSGFR-Lys(Dnp)-Lys-NH2 + H2O => SGFR-Lys(Dnp)-Lys-NH2 + MCA-AVLQ; recombinant; pH 7.3, 30 °C; kcat 0.098 ± 0.004 s^-1, Km(MCA-AVLQSGFR-Lys(Dnp)-Lys-NH2) 5.08e-05 ± 3.4e-06 M
SARS coronavirus: SARS coronavirus main proteinase (EC 3.4.22.69), 1a (P0C6U8), rep (P0C6X7). Source: Discovery of unsymmetrical aromatic disulfides as novel inhibitors of SARS-CoV main protease: Chemical synthesis, biological evaluation, molecular docking and 3D-QSAR study (PMID 28624700).
  MCA-AVLQSGFR-Lys(Dnp)-Lys-NH2 + H2O => SGFR-Lys(Dnp)-Lys-NH2 + MCA-AVLQ; inhibited by 1-(5-Methyl-3-((2-nitrophenyl)disulfanyl)-1H-1,2,4-triazol-1-yl)ethanone
  H2O + MCA-AVLQSGFR-Lys(Dnp)-Lys-NH2 => SGFR-Lys(Dnp)-Lys-NH2 + MCA-AVLQ; inhibited by N-(2-(Phenyldisulfanyl)thiazol-5-yl)acetamide
  MCA-AVLQSGFR-Lys(Dnp)-Lys-NH2 + H2O => MCA-AVLQ + SGFR-Lys(Dnp)-Lys-NH2; inhibited by 1-(3-((4-Methoxyphenyl)disulfanyl)-5-phenyl-1H-1,2,4-triazol-1-yl)ethanone
  H2O + MCA-AVLQSGFR-Lys(Dnp)-Lys-NH2 => MCA-AVLQ + SGFR-Lys(Dnp)-Lys-NH2; inhibited by 1-(3-((2-Nitrophenyl)disulfanyl)-5-(pyridin-3-yl)-1H-1,2,4-triazol-1-yl)ethanone
  H2O + MCA-AVLQSGFR-Lys(Dnp)-Lys-NH2 => SGFR-Lys(Dnp)-Lys-NH2 + MCA-AVLQ; inhibited by Ethyl 2-((1-acetyl-5-(pyridin-3-yl)-1H-1,2,4-triazol-3-yl)disulfanyl)benzoate
  MCA-AVLQSGFR-Lys(Dnp)-Lys-NH2 + H2O => MCA-AVLQ + SGFR-Lys(Dnp)-Lys-NH2; inhibited by N-(2-((4-Chlorophenyl)disulfanyl)thiazol-5-yl)acetamide
  H2O + MCA-AVLQSGFR-Lys(Dnp)-Lys-NH2 => SGFR-Lys(Dnp)-Lys-NH2 + MCA-AVLQ; inhibited by N-(2-((4-Bromophenyl)disulfanyl)thiazol-5-yl)acetamide
  H2O + MCA-AVLQSGFR-Lys(Dnp)-Lys-NH2 => SGFR-Lys(Dnp)-Lys-NH2 + MCA-AVLQ; inhibited by Methyl 2-((2-(ethoxycarbonyl)phenyl)disulfanyl)-1H-imidazole-4-carboxylate
  MCA-AVLQSGFR-Lys(Dnp)-Lys-NH2 + H2O => MCA-AVLQ + SGFR-Lys(Dnp)-Lys-NH2; inhibited by N-(2-((4-Fluorophenyl)disulfanyl)thiazol-5-yl)acetamide
  MCA-AVLQSGFR-Lys(Dnp)-Lys-NH2 + H2O => SGFR-Lys(Dnp)-Lys-NH2 + MCA-AVLQ; inhibited by N-(2-((2-Nitrophenyl)disulfanyl)thiazol-5-yl)acetamide
  MCA-AVLQSGFR-Lys(Dnp)-Lys-NH2 + H2O => SGFR-Lys(Dnp)-Lys-NH2 + MCA-AVLQ; inhibited by 2-((4-Fluorophenyl)disulfanyl)thiazole
  H2O + MCA-AVLQSGFR-Lys(Dnp)-Lys-NH2 => MCA-AVLQ + SGFR-Lys(Dnp)-Lys-NH2; inhibited by 2-((4-Bromophenyl)disulfanyl)thiazole
  H2O + MCA-AVLQSGFR-Lys(Dnp)-Lys-NH2 => SGFR-Lys(Dnp)-Lys-NH2 + MCA-AVLQ; inhibited by Ethyl 2-((5-methyl-1,3,4-oxadiazol-2-yl)disulfanyl)benzoate
  MCA-AVLQSGFR-Lys(Dnp)-Lys-NH2 + H2O => SGFR-Lys(Dnp)-Lys-NH2 + MCA-AVLQ; inhibited by 4,6-Dimethyl-2-((2-nitrophenyl)disulfanyl)pyrimidine
  H2O + MCA-AVLQSGFR-Lys(Dnp)-Lys-NH2 => SGFR-Lys(Dnp)-Lys-NH2 + MCA-AVLQ; inhibited by 2-((4-Chlorophenyl)disulfanyl)-4,6-dimethylpyrimidine
  H2O + MCA-AVLQSGFR-Lys(Dnp)-Lys-NH2 => MCA-AVLQ + SGFR-Lys(Dnp)-Lys-NH2; inhibited by 2-((4-Bromophenyl)disulfanyl)-4,6-dimethylpyrimidine
  MCA-AVLQSGFR-Lys(Dnp)-Lys-NH2 + H2O => MCA-AVLQ + SGFR-Lys(Dnp)-Lys-NH2; inhibited by 4,6-Dimethyl-2-(phenyldisulfanyl)pyrimidine
  H2O + MCA-AVLQSGFR-Lys(Dnp)-Lys-NH2 => SGFR-Lys(Dnp)-Lys-NH2 + MCA-AVLQ; inhibited by 2-((2-Nitrophenyl)disulfanyl)pyrimidine
  MCA-AVLQSGFR-Lys(Dnp)-Lys-NH2 + H2O => SGFR-Lys(Dnp)-Lys-NH2 + MCA-AVLQ; inhibited by 2-((4-Bromophenyl)disulfanyl)pyrimidine
  H2O + MCA-AVLQSGFR-Lys(Dnp)-Lys-NH2 => SGFR-Lys(Dnp)-Lys-NH2 + MCA-AVLQ; inhibited by 2-(p-Tolyldisulfanyl)pyrimidine
SARS coronavirus: SARS coronavirus main proteinase (EC 3.4.22.69), 1a (P0C6U8), rep (P0C6X7), rep (P0C6X7), 1a (P0C6U8). Source: Production of authentic SARS-CoV M(pro) with enhanced activity: application as a novel tag-cleavage endopeptidase for protein overproduction (PMID 17189639).
  MCA-AVLQSGFR-Lys(Dnp)-Lys-NH2 + H2O => MCA-AVLQ + SGFR-Lys(Dnp)-Lys-NH2; rate law Michaelis-Menten; recombinant; pH 7.3, 30 °C; concentration(unknown compound) 2e-07 M, concentration(MCA-AVLQSGFR-Lys(Dnp)-Lys-NH2) 3.2e-06 to 4e-05 M, kcat 0.41 ± 0.02 s^-1, Km(MCA-AVLQSGFR-Lys(Dnp)-Lys-NH2) 6.1e-05 ± 2.9e-06 M, kcat/Km(MCA-AVLQSGFR-Lys(Dnp)-Lys-NH2) 6800 M^-1 s^-1
  H2O + MCA-AVLQSGFR-Lys(Dnp)-Lys-NH2 => SGFR-Lys(Dnp)-Lys-NH2 + MCA-AVLQ; inhibited by Benzyl (E,4S)-4-[[(2S)-4-methyl-2-[[(2S)-3-methyl-2-[[(2S)-2-[(5-methyl-1,2-oxazole-3-carbonyl)amino]propanoyl]amino]butanoyl]amino]pentanoyl]amino]-5-[(3S)-2-oxopyrrolidin-3-yl]pent-2-enoate; rate law Irreversible Inhibition; recombinant; pH 7.3, 30 °C; concentration(unknown compound) 1e-06 M, kinact/Ki(Benzyl (E,4S)-4-[[(2S)-4-methyl-2-[[(2S)-3-methyl-2-[[(2S)-2-[(5-methyl-1,2-oxazole-3-carbonyl)amino]propanoyl]amino]butanoyl]amino]pentanoyl]amino]-5-[(3S)-2-oxopyrrolidin-3-yl]pent-2-enoate) 1.88e+04 ± 1800 M^-1 s^-1, Ki(Benzyl (E,4S)-4-[[(2S)-4-methyl-2-[[(2S)-3-methyl-2-[[(2S)-2-[(5-methyl-1,2-oxazole-3-carbonyl)amino]propanoyl]amino]butanoyl]amino]pentanoyl]amino]-5-[(3S)-2-oxopyrrolidin-3-yl]pent-2-enoate) 1.9e-06 ± 1e-07 M, concentration(MCA-AVLQSGFR-Lys(Dnp)-Lys-NH2) 1.92e-05 M, kinact 0.035 ± 0.002 s^-1, concentration(Benzyl (E,4S)-4-[[(2S)-4-methyl-2-[[(2S)-3-methyl-2-[[(2S)-2-[(5-methyl-1,2-oxazole-3-carbonyl)amino]propanoyl]amino]butanoyl]amino]pentanoyl]amino]-5-[(3S)-2-oxopyrrolidin-3-yl]pent-2-enoate) 5e-06 M
SARS coronavirus: SARS coronavirus main proteinase (EC 3.4.22.69), rep (P0C6X7), 1a (P0C6U8). Source: Production of authentic SARS-CoV M(pro) with enhanced activity: application as a novel tag-cleavage endopeptidase for protein overproduction (PMID 17189639).
  MCA-AVLQSGFR-Lys(Dnp)-Lys-NH2 + H2O => SGFR-Lys(Dnp)-Lys-NH2 + MCA-AVLQ; inhibited by Benzyl (E,4S)-4-[[(2S)-4-methyl-2-[[(2S)-3-methyl-2-[[(2S)-2-[(5-methyl-1,2-oxazole-3-carbonyl)amino]propanoyl]amino]butanoyl]amino]pentanoyl]amino]-5-[(3S)-2-oxopyrrolidin-3-yl]pent-2-enoate; rate law Irreversible Inhibition; recombinant; pH 7.3, 30 °C; concentration(Benzyl (E,4S)-4-[[(2S)-4-methyl-2-[[(2S)-3-methyl-2-[[(2S)-2-[(5-methyl-1,2-oxazole-3-carbonyl)amino]propanoyl]amino]butanoyl]amino]pentanoyl]amino]-5-[(3S)-2-oxopyrrolidin-3-yl]pent-2-enoate) 5e-06 M, kinact 0.0031 ± 0.0005 s^-1, Ki(Benzyl (E,4S)-4-[[(2S)-4-methyl-2-[[(2S)-3-methyl-2-[[(2S)-2-[(5-methyl-1,2-oxazole-3-carbonyl)amino]propanoyl]amino]butanoyl]amino]pentanoyl]amino]-5-[(3S)-2-oxopyrrolidin-3-yl]pent-2-enoate) 9e-06 ± 8e-07 M, concentration(MCA-AVLQSGFR-Lys(Dnp)-Lys-NH2) 1.92e-05 M, concentration(unknown compound) 1e-06 M, kinact/Ki(Benzyl (E,4S)-4-[[(2S)-4-methyl-2-[[(2S)-3-methyl-2-[[(2S)-2-[(5-methyl-1,2-oxazole-3-carbonyl)amino]propanoyl]amino]butanoyl]amino]pentanoyl]amino]-5-[(3S)-2-oxopyrrolidin-3-yl]pent-2-enoate) 340 ± 27 M^-1 s^-1
  H2O + MCA-AVLQSGFR-Lys(Dnp)-Lys-NH2 => MCA-AVLQ + SGFR-Lys(Dnp)-Lys-NH2; rate law Michaelis-Menten; recombinant; pH 7.3, 30 °C; kcat 0.021 ± 0.001 s^-1, concentration(MCA-AVLQSGFR-Lys(Dnp)-Lys-NH2) 6.4e-06 to 8e-05 M, kcat/Km(MCA-AVLQSGFR-Lys(Dnp)-Lys-NH2) 167 M^-1 s^-1, Km(MCA-AVLQSGFR-Lys(Dnp)-Lys-NH2) 0.000126 ± 8e-06 M, concentration(unknown compound) 2e-06 M
SARS coronavirus: SARS coronavirus main proteinase (EC 3.4.22.69), rep (P0C6X7), 1a (P0C6U8). Source: Discovery of unsymmetrical aromatic disulfides as novel inhibitors of SARS-CoV main protease: Chemical synthesis, biological evaluation, molecular docking and 3D-QSAR study (PMID 28624700).
  MCA-AVLQSGFR-Lys(Dnp)-Lys-NH2 + H2O => MCA-AVLQ + SGFR-Lys(Dnp)-Lys-NH2; inhibited by 2-((4-Chlorophenyl)disulfanyl)thiazole
  H2O + MCA-AVLQSGFR-Lys(Dnp)-Lys-NH2 => MCA-AVLQ + SGFR-Lys(Dnp)-Lys-NH2; inhibited by N-(2-(p-Tolyldisulfanyl)thiazol-5-yl)acetamide
  MCA-AVLQSGFR-Lys(Dnp)-Lys-NH2 + H2O => SGFR-Lys(Dnp)-Lys-NH2 + MCA-AVLQ; inhibited by Ethyl 2-((4-chlorophenyl)disulfanyl)-1H-imidazole-4-carboxylate
  H2O + MCA-AVLQSGFR-Lys(Dnp)-Lys-NH2 => MCA-AVLQ + SGFR-Lys(Dnp)-Lys-NH2; inhibited by 1-(5-Phenyl-3-(p-tolyldisulfanyl)-1H-1,2,4-triazol-1-yl)ethanone
  H2O + MCA-AVLQSGFR-Lys(Dnp)-Lys-NH2 => MCA-AVLQ + SGFR-Lys(Dnp)-Lys-NH2; inhibited by Ethyl 2-((1-acetyl-5-(pyridin-4-yl)-1H-1,2,4-triazol-3-yl)disulfanyl)benzoate
  H2O + MCA-AVLQSGFR-Lys(Dnp)-Lys-NH2 => SGFR-Lys(Dnp)-Lys-NH2 + MCA-AVLQ; inhibited by 1-(3-((4-Methoxyphenyl)disulfanyl)-5-(pyridin-3-yl)-1H-1,2,4-triazol-1-yl)ethanone
  MCA-AVLQSGFR-Lys(Dnp)-Lys-NH2 + H2O => SGFR-Lys(Dnp)-Lys-NH2 + MCA-AVLQ; inhibited by Methyl 2-((2-nitrophenyl)disulfanyl)-1H-imidazole-4-carboxylate
  H2O + MCA-AVLQSGFR-Lys(Dnp)-Lys-NH2 => MCA-AVLQ + SGFR-Lys(Dnp)-Lys-NH2; inhibited by Methyl 2-((2-(methoxycarbonyl)phenyl)disulfanyl)-1H-imidazole-4-carboxylate
  H2O + MCA-AVLQSGFR-Lys(Dnp)-Lys-NH2 => MCA-AVLQ + SGFR-Lys(Dnp)-Lys-NH2; inhibited by Methyl 2-((4-chlorophenyl)disulfanyl)-1H-imidazole-4-carboxylate
  H2O + MCA-AVLQSGFR-Lys(Dnp)-Lys-NH2 => MCA-AVLQ + SGFR-Lys(Dnp)-Lys-NH2; inhibited by 2-((2-Nitrophenyl)disulfanyl)thiazole
  MCA-AVLQSGFR-Lys(Dnp)-Lys-NH2 + H2O => MCA-AVLQ + SGFR-Lys(Dnp)-Lys-NH2; inhibited by 2-(p-Tolyldisulfanyl)thiazole
  MCA-AVLQSGFR-Lys(Dnp)-Lys-NH2 + H2O => SGFR-Lys(Dnp)-Lys-NH2 + MCA-AVLQ; inhibited by 4-Methyl-2-((2-nitrophenyl)disulfanyl)thiazole
  MCA-AVLQSGFR-Lys(Dnp)-Lys-NH2 + H2O => SGFR-Lys(Dnp)-Lys-NH2 + MCA-AVLQ; inhibited by Ethyl 2-((4-methylthiazol-2-yl)disulfanyl)benzoate
  MCA-AVLQSGFR-Lys(Dnp)-Lys-NH2 + H2O => SGFR-Lys(Dnp)-Lys-NH2 + MCA-AVLQ; inhibited by Methyl 2-((5-methyl-1,3,4-oxadiazol-2-yl)disulfanyl)benzoate
  H2O + MCA-AVLQSGFR-Lys(Dnp)-Lys-NH2 => MCA-AVLQ + SGFR-Lys(Dnp)-Lys-NH2; inhibited by 2-Methyl-5-((2-nitrophenyl)disulfanyl)-1,3,4-oxadiazole
  H2O + MCA-AVLQSGFR-Lys(Dnp)-Lys-NH2 => SGFR-Lys(Dnp)-Lys-NH2 + MCA-AVLQ; inhibited by Methyl 2-((4-methyloxazol-2-yl)disulfanyl)benzoate
  MCA-AVLQSGFR-Lys(Dnp)-Lys-NH2 + H2O => SGFR-Lys(Dnp)-Lys-NH2 + MCA-AVLQ; inhibited by 2-((4-Chlorophenyl)disulfanyl)-1,3,4-oxadiazole
  MCA-AVLQSGFR-Lys(Dnp)-Lys-NH2 + H2O => SGFR-Lys(Dnp)-Lys-NH2 + MCA-AVLQ; inhibited by 4,6-Dimethyl-2-(p-tolyldisulfanyl)pyrimidine
  MCA-AVLQSGFR-Lys(Dnp)-Lys-NH2 + H2O => MCA-AVLQ + SGFR-Lys(Dnp)-Lys-NH2; inhibited by 2-((4-Chlorophenyl)disulfanyl)pyrimidine
  H2O + MCA-AVLQSGFR-Lys(Dnp)-Lys-NH2 => SGFR-Lys(Dnp)-Lys-NH2 + MCA-AVLQ; inhibited by 2-((4-Chlorophenyl)disulfanyl)-1,3,4-oxadiazole; rate law Noncompetitive inhibition; recombinant; pH 7.3, 37 °C; Ki(2-((4-Chlorophenyl)disulfanyl)-1,3,4-oxadiazole) 2.4e-07 M, concentration(2-((4-Chlorophenyl)disulfanyl)-1,3,4-oxadiazole) 0 to 3e-06 M, Ki(2-((4-Chlorophenyl)disulfanyl)-1,3,4-oxadiazole) 2e-07 M, concentration(MCA-AVLQSGFR-Lys(Dnp)-Lys-NH2) 2e-05 M, concentration(unknown compound) 1e-06 M
SARS coronavirus: SARS coronavirus main proteinase (EC 3.4.22.69), rep (P0C6X7), 1a (P0C6U8), rep (P0C6X7), 1a (P0C6U8). Source: Production of authentic SARS-CoV M(pro) with enhanced activity: application as a novel tag-cleavage endopeptidase for protein overproduction (PMID 17189639).
  H2O + MCA-AVLQSGFR-Lys(Dnp)-Lys-NH2 => SGFR-Lys(Dnp)-Lys-NH2 + MCA-AVLQ; rate law Michaelis-Menten; recombinant; pH 7.3, 30 °C; concentration(unknown compound) 2e-07 M, kcat/Km(MCA-AVLQSGFR-Lys(Dnp)-Lys-NH2) 2.65e+04 M^-1 s^-1, Km(MCA-AVLQSGFR-Lys(Dnp)-Lys-NH2) 4e-05 ± 8e-07 M, concentration(MCA-AVLQSGFR-Lys(Dnp)-Lys-NH2) 3.2e-06 to 4e-05 M, kcat 1.06 ± 0.04 s^-1
  H2O + MCA-AVLQSGFR-Lys(Dnp)-Lys-NH2 => SGFR-Lys(Dnp)-Lys-NH2 + MCA-AVLQ; inhibited by Benzyl (E,4S)-4-[[(2S)-4-methyl-2-[[(2S)-3-methyl-2-[[(2S)-2-[(5-methyl-1,2-oxazole-3-carbonyl)amino]propanoyl]amino]butanoyl]amino]pentanoyl]amino]-5-[(3S)-2-oxopyrrolidin-3-yl]pent-2-enoate; rate law Irreversible Inhibition; recombinant; pH 7.3, 30 °C; kinact 0.034 ± 0.001 s^-1, concentration(MCA-AVLQSGFR-Lys(Dnp)-Lys-NH2) 1.92e-05 M, Ki(Benzyl (E,4S)-4-[[(2S)-4-methyl-2-[[(2S)-3-methyl-2-[[(2S)-2-[(5-methyl-1,2-oxazole-3-carbonyl)amino]propanoyl]amino]butanoyl]amino]pentanoyl]amino]-5-[(3S)-2-oxopyrrolidin-3-yl]pent-2-enoate) 2.3e-06 ± 1e-07 M, concentration(Benzyl (E,4S)-4-[[(2S)-4-methyl-2-[[(2S)-3-methyl-2-[[(2S)-2-[(5-methyl-1,2-oxazole-3-carbonyl)amino]propanoyl]amino]butanoyl]amino]pentanoyl]amino]-5-[(3S)-2-oxopyrrolidin-3-yl]pent-2-enoate) 5e-06 M, kinact/Ki(Benzyl (E,4S)-4-[[(2S)-4-methyl-2-[[(2S)-3-methyl-2-[[(2S)-2-[(5-methyl-1,2-oxazole-3-carbonyl)amino]propanoyl]amino]butanoyl]amino]pentanoyl]amino]-5-[(3S)-2-oxopyrrolidin-3-yl]pent-2-enoate) 1.54e+04 ± 1200 M^-1 s^-1, concentration(unknown compound) 1e-06 M
SARS-CoV-2: SARS coronavirus main proteinase (EC 3.4.22.69), P0DTC1, rep (P0DTD1). Source: Structure-based design of antiviral drug candidates targeting the SARS-CoV-2 main protease (PMID 32321856).
  H2O + MCA-AVLQSGFR-Lys(Dnp)-Lys-NH2 => SGFR-Lys(Dnp)-Lys-NH2 + MCA-AVLQ; inhibited by N-((S)-3-Cyclohexyl-1-oxo-1-(((S)-1-oxo-3-((S)-2-oxopyrrolidin-3-yl)propan-2-yl)amino)propan-2-yl)-1H-indole-2-carboxamide
SARS-CoV-2: SARS coronavirus main proteinase (EC 3.4.22.69), rep (P0DTD1), P0DTC1. Source: Structure-based design of antiviral drug candidates targeting the SARS-CoV-2 main protease (PMID 32321856).
  MCA-AVLQSGFR-Lys(Dnp)-Lys-NH2 + H2O => MCA-AVLQ + SGFR-Lys(Dnp)-Lys-NH2; inhibited by N-((S)-3-(3-Fluorophenyl)-1-oxo-1-(((S)-1-oxo-3-((S)-2-oxopyrrolidin-3-yl)propan-2-yl)amino)propan-2-yl)-1H-indole-2-carboxamide